Organism: Mycobacterium tuberculosis (strain ATCC 25618 / H37Rv)

Regulator: Arginine repressor, gene argR (Rv1657), UniProt P9WPY9
  Location: Cytoplasm
  Function: Regulates arginine biosynthesis genes.

Sub-pathway: L-ornithine and N-acetyl-L-glutamate from L-glutamate and N(2)-acetyl-L-ornithine (cyclic)
Step 1 of 1: Arginine biosynthesis bifunctional protein ArgJ, gene argJ (Rv1653), UniProt P9WPZ3, EC 2.3.1.35, 2.3.1.1
  N(2)-acetyl-L-ornithine + L-glutamate = N-acetyl-L-glutamate + L-ornithine [RHEA:15349]
  L-glutamate + acetyl-CoA = N-acetyl-L-glutamate + CoA + H(+) [RHEA:24292]
  Location: Cytoplasm
  Evidence for the pathway: by sequence model

Sub-pathway: N(2)-acetyl-L-ornithine from L-glutamate
Step 1 of 4: Amino-acid acetyltransferase, gene argA (Rv2747), UniProt O33289, EC 2.3.1.1
  L-glutamate + acetyl-CoA = N-acetyl-L-glutamate + CoA + H(+) [RHEA:24292] PMID:15838030
  Regulation: Inhibited by L-arginine.
Step 1 of 4: Arginine biosynthesis bifunctional protein ArgJ, gene argJ (Rv1653), UniProt P9WPZ3, EC 2.3.1.35, 2.3.1.1
  N(2)-acetyl-L-ornithine + L-glutamate = N-acetyl-L-glutamate + L-ornithine [RHEA:15349]
  L-glutamate + acetyl-CoA = N-acetyl-L-glutamate + CoA + H(+) [RHEA:24292]
  Location: Cytoplasm
  Evidence for the pathway: by sequence model
Step 2 of 4: Acetylglutamate kinase, gene argB (Rv1654), UniProt P9WQ01, EC 2.7.2.8
  N-acetyl-L-glutamate + ATP = N-acetyl-L-glutamyl 5-phosphate + ADP [RHEA:14629]
  Location: Cytoplasm
  Evidence for the pathway: by sequence model
Step 3 of 4: N-acetyl-gamma-glutamyl-phosphate reductase, gene argC (Rv1652), UniProt P9WPZ9, EC 1.2.1.38
  N-acetyl-L-glutamate 5-semialdehyde + phosphate + NADP(+) = N-acetyl-L-glutamyl 5-phosphate + NADPH + H(+) [RHEA:21588]
  Location: Cytoplasm
  Function: Catalyzes the NADPH-dependent reduction of N-acetyl-5-glutamyl phosphate to yield N-acetyl-L-glutamate 5-semialdehyde.
  Evidence for the pathway: by sequence model
Step 4 of 4: Acetylornithine aminotransferase, gene argD (Rv1655), UniProt P9WPZ7, EC 2.6.1.11
  N(2)-acetyl-L-ornithine + 2-oxoglutarate = N-acetyl-L-glutamate 5-semialdehyde + L-glutamate [RHEA:18049]
  Cofactors: pyridoxal 5'-phosphate
  Location: Cytoplasm
  Evidence for the pathway: by sequence model

Sub-pathway: carbamoyl phosphate from bicarbonate
Step 1 of 1: Carbamoyl phosphate synthase small chain, gene carA (Rv1383), UniProt P9WPK5, EC 6.3.5.5
  hydrogencarbonate + L-glutamine + 2 ATP + H2O = carbamoyl phosphate + L-glutamate + 2 ADP + phosphate + 2 H(+) [RHEA:18633]
  L-glutamine + H2O = L-glutamate + NH4(+) [RHEA:15889]
  Evidence for the pathway: by sequence model
Step 1 of 1: Carbamoyl phosphate synthase large chain, gene carB (Rv1384), UniProt P9WPK3, EC 6.3.4.16, 6.3.5.5
  hydrogencarbonate + L-glutamine + 2 ATP + H2O = carbamoyl phosphate + L-glutamate + 2 ADP + phosphate + 2 H(+) [RHEA:18633]
  hydrogencarbonate + NH4(+) + 2 ATP = carbamoyl phosphate + 2 ADP + phosphate + 2 H(+) [RHEA:18029]
  Cofactors: Mg(2+), Mn(2+)
  Function: Large subunit of the glutamine-dependent carbamoyl phosphate synthetase (CPSase). CPSase catalyzes the formation of carbamoyl phosphate from the ammonia moiety of glutamine, carbonate, and phosphate donated by ATP, constituting the first step of 2 biosynthetic pathways, one leading to arginine and/or urea and the other to pyrimidine nucleotides. The large subunit (synthetase) binds the substrates ammonia (free or transferred from glutamine from the small subunit), hydrogencarbonate and ATP and carries out an ATP-coupled ligase reaction, activating hydrogencarbonate by forming carboxy phosphate which reacts with ammonia to form carbamoyl phosphate.
  Evidence for the pathway: by sequence model

Sub-pathway: L-arginine from L-ornithine and carbamoyl phosphate
Step 1 of 3: Ornithine carbamoyltransferase, gene argF (Rv1656), UniProt P9WIT9, EC 2.1.3.3
  carbamoyl phosphate + L-ornithine = L-citrulline + phosphate + H(+) [RHEA:19513] PMID:18062991
  Regulation: Competitively inhibited by L-norvaline (NVA).
  Location: Cytoplasm
  Function: Reversibly catalyzes the transfer of the carbamoyl group from carbamoyl phosphate (CP) to the N(epsilon) atom of ornithine (ORN) to produce L-citrulline, which is a substrate for argininosuccinate synthetase, the enzyme involved in the final step in arginine biosynthesis.
  Evidence for the pathway: curator inference
Step 2 of 3: Argininosuccinate synthase, gene argG (Rv1658), UniProt P9WPW7, EC 6.3.4.5
  L-citrulline + L-aspartate + ATP = 2-(N(omega)-L-arginino)succinate + AMP + diphosphate + H(+) [RHEA:10932]
  Location: Cytoplasm
  Evidence for the pathway: by sequence model
Step 3 of 3: Argininosuccinate lyase, gene argH (Rv1659), UniProt P9WPY7, EC 4.3.2.1
  2-(N(omega)-L-arginino)succinate = fumarate + L-arginine [RHEA:24020]
  Location: Cytoplasm
  Evidence for the pathway: by sequence model

Pathway: L-arginine biosynthesis (amino-acid biosynthesis) in Mycobacterium tuberculosis (strain ATCC 25618 / H37Rv).
